ETS1-1 (SGD:S000029717)
Organism: Saccharomyces cerevisiae S288C
Type: Gene Ontology causal activity model

Annotated activities:
- ETS1-1 acts in 90S preribosome assembly [direct assay: PMID 32213618]